Organism: Homo sapiens
Source: HPA subcellular, main location

Members (10):
ANG, BYSL, CCDC86, DDX18, DNTTIP1, LRRN4, NOC2L, PES1, PRR19, RRP1B

Category: Mitotic chromosome;Nucleoli;Nucleoli rim